# 2,3-bisphosphoglycerate-dependent phosphoglycerate mutase (gene GPMA, UniProt C0M8R8, HMDBP13114); also called BPG-dependent PGAM, PGAM, Phosphoglyceromutase, dPGM

Organism: Streptococcus equi subsp. equi 4047
EC: 5.4.2.11
Specific function: Catalyzes the interconversion of 2-phosphoglycerate and 3-phosphoglycerate.
Domains: PGAM (PF00300)

## Pathways
Biosynthesis of amino acids (map01230); Biosynthesis of secondary metabolites (map01110); Carbon metabolism (map01200); Glycine, serine and threonine metabolism (map00260); glycolysis; Glycolysis / Gluconeogenesis (map00010); Methane metabolism (map00680); Microbial metabolism in diverse environments (map01120)

## Gene Ontology
Biological process: gluconeogenesis; glycolysis
Molecular function: 2,3-bisphosphoglycerate-dependent phosphoglycerate mutase activity

## References
PMID 19325880